MNXR115228: 2,4-diaminopentanoic acid C4 dehydrogenase

Reaction: NAD(P) (MNXM137) + (2R,4S)-2,4-diaminopentanoate (MNXM728445) + H2O (WATER) = NAD(P)H (MNXM162231) + NH4(+) (MNXM729302) + (2R)-2-amino-4-oxopentanoate (MNXM730385)
Not balanced or not checked.
Compounds:
- NAD(P) (MNXM137; metacycM:NAD-P-OR-NOP), C21H25N7O14P2*, charge -1, SMILES [*]O[C@@H]1[C@H](O)[C@@H](COP(=O)([O-])OP(=O)([O-])OC[C@H]2O[C@@H]([N+]3=CC=CC(C(N)=O)=C3)[C@H](O)[C@@H]2O)O[C@H]1N1C=NC2=C(N)N=CN=C21
- (2R,4S)-2,4-diaminopentanoate (MNXM728445; chebi:58697), C5H13N2O2, charge 1, SMILES C[C@H]([NH3+])C[C@@H]([NH3+])C(=O)[O-]
- H2O (WATER; mnx:WATER), H2O, charge 0, SMILES [H]O[H]
- NAD(P)H (MNXM162231; metacycM:NADH-P-OR-NOP), C21H26N7O14P2*, charge -2, SMILES [*]O[C@@H]1[C@H](O)[C@@H](COP(=O)([O-])OP(=O)([O-])OC[C@H]2O[C@@H](N3C=CCC(C(N)=O)=C3)[C@H](O)[C@@H]2O)O[C@H]1N1C=NC2=C1N=CN=C2N
- NH4(+) (MNXM729302; chebi:28938), H4N, charge 1, SMILES [H][N+]([H])([H])[H]
- (2R)-2-amino-4-oxopentanoate (MNXM730385; chebi:134102), C5H9NO3, charge 0, SMILES CC(=O)C[C@@H]([NH3+])C(=O)[O-]
EC numbers: 1.4.1.12 (2,4-diaminopentanoate dehydrogenase)

The same reaction in each source database:
- MetaCyc 24-DIAMINOPENTANOATE-DEHYDROGENASE-RXN: (2R,4S)-2, 4-diaminopentanoate + H2O + NAD(P)+ => (2R)-2-amino-4-oxopentanoate + ammonium + NAD(P)H + H+
- ModelSEED rxn17740 (2,4-diaminopentanoic acid C4 dehydrogenase; 2,4-diaminopentanoate dehydrogenase; 2,4-diaminopentanoate:NAD(P)+ oxidoreductase (deaminating); 24-DIAMINOPENTANOATE-DEHYDROGENASE-RXN.c): H2O + 2,4-Diaminopentanoate + NAD-P-OR-NOP = NH3 + H+ + 2-amino-4-ketopentanoate + NADH-P-OR-NOP
- ModelSEED rxn44312: H2O + 2,4-Diaminopentanoate + NAD-P-OR-NOP = H+ + NH4+ + 2-amino-4-ketopentanoate + NADH-P-OR-NOP
